hsa-miR-4634
Mus musculus, miRTarBase

Content: experimentally tested microRNA to target interactions; genes are those of the organism named

Weak evidence from HITS-CLIP聽, PMID 24038734 (1):
Vav3
